MNXR195759: 5-hydroxy-1,4-naphthoquinone,water:oxygen oxidoreductase (3-hydroxylating)

Reaction: 2 3,5-dihydroxy-1,4-naphthoquinone (MNXM1369289) + 2 H(+) (MNXM1) = 2 juglone (MNXM3626) + O2 (MNXM735438)
Mass and charge balanced.
Compounds:
- 3,5-dihydroxy-1,4-naphthoquinone (MNXM1369289; chebi:58026), C10H5O4, charge -1, SMILES O=C1C=C([O-])C(=O)C2=C1C=CC=C2O
- H(+) (MNXM1; mnx:PROTON), H, charge 1, SMILES [H+]
- juglone (MNXM3626; chebi:15794), C10H6O3, charge 0, SMILES O=C1C=CC(=O)C2=C(O)C=CC=C12
- O2 (MNXM735438; chebi:15379), O2, charge 0, SMILES O=O
EC numbers: 1.17.3.4 (juglone 3-hydroxylase)

The same reaction in each source database:
- KEGG R04327 (5-hydroxy-1,4-naphthoquinone,water:oxygen oxidoreductase (3-hydroxylating)): 2 Juglone + Oxygen <=> 2 3,5-Dihydroxy-1,4-naphthoquinone
- MetaCyc JUGLONE-3-MONOOXYGENASE-RXN: dioxygen + 2 juglone => 2 3,5-dihydroxy-1,4-naphthoquinone + 2 H+
- Rhea 18745: 2 juglone + O2 = 2 3,5-dihydroxy-1,4-naphthoquinone + 2 H(+)
